MNXR171058: lycopaoctaene:NADP+ oxidoreductase

Reaction: diphosphate (MNXM11) + NADP(+) (MNXM5) + all-trans-lycopaoctaene (MNXM746759) = (1R,2R,3R)-prephytoene diphosphate (MNXM1363927) + H(+) (MNXM1) + NADPH (MNXM738702)
Mass and charge balanced.
Compounds:
- diphosphate (MNXM11; chebi:33019), HO7P2, charge -3, SMILES [H]OP(=O)([O-])OP(=O)([O-])[O-]
- NADP(+) (MNXM5; chebi:58349), C21H25N7O17P3, charge -3, SMILES NC(=O)C1=CC=C[N+]([C@@H]2O[C@H](COP(=O)([O-])OP(=O)([O-])OC[C@H]3O[C@@H](N4C=NC5=C4N=CN=C5N)[C@H](OP(=O)([O-])[O-])[C@@H]3O)[C@@H](O)[C@H]2O)=C1
- all-trans-lycopaoctaene (MNXM746759; chebi:142538), C40H66, charge 0, SMILES CC(C)=CCC/C(C)=C/CC/C(C)=C/CC/C(C)=C/CC/C=C(\C)CC/C=C(\C)CC/C=C(\C)CCC=C(C)C
- (1R,2R,3R)-prephytoene diphosphate (MNXM1363927; chebi:58011), C40H65O7P2, charge -3, SMILES CC(C)=CCC/C(C)=C/CC/C(C)=C/CC/C(C)=C/[C@@H]1[C@@H](COP(=O)([O-])OP(=O)([O-])[O-])[C@]1(C)CC/C=C(\C)CC/C=C(\C)CCC=C(C)C
- H(+) (MNXM1; mnx:PROTON), H, charge 1, SMILES [H+]
- NADPH (MNXM738702; chebi:57783), C21H26N7O17P3, charge -4, SMILES NC(=O)C1=CN([C@@H]2O[C@H](COP(=O)([O-])OP(=O)([O-])OC[C@H]3O[C@@H](N4C=NC5=C4N=CN=C5N)[C@H](OP(=O)([O-])[O-])[C@@H]3O)[C@@H](O)[C@H]2O)C=CC1
EC numbers: 2.5.1.148 (lycopaoctaene synthase)

The same reaction in each source database:
- KEGG R12280 (lycopaoctaene:NADP+ oxidoreductase; geranylgeranyl-diphosphate:geranylgeranyl diphosphate geranylgeranyltransferase (reducing, lycopaoctaene-forming)): Prephytoene diphosphate + NADPH + H+ <=> Lycopaoctaene + Diphosphate + NADP+
- Rhea 58180: (1R,2R,3R)-prephytoene diphosphate + NADPH + H(+) = all-trans-lycopaoctaene + diphosphate + NADP(+)
